Myh14 (myosin, heavy polypeptide 14)
Mus musculus, PhosphoSitePlus regulatory sites

Protein type: Motility/polarity/chemotaxis; Motor
UniProt: Q6URW6

Modified sites with a known effect (2):
- T1957 phosphorylation: RRGPLTFtTRTVRQV | process: cytoskeletal reorganization | note: Phosphorylation of either residue abolishes filament assembly of MYH14 Rod1296-1854. | PMID 23426373
- T1960 phosphorylation: PLTFTTRtVRQVFRL | process: cytoskeletal reorganization | note: Phosphorylation of either residue abolishes filament assembly of MYH14 Rod1296-1854. | PMID 23426373
